TNFAIP8: pathway-derived functional interactions
Reactome functional interaction network. Organism: Homo sapiens.

TNFAIP8 is acted on by [expression control] E2F1.